Fibroblast growth factor 23: State of the field and future directions
Fibroblast growth factor 23: State of the field and future directions. Nisan Bhattacharyya, et al. Trends Endocrinol Metab. ;23(12):610-618. PMC3502714, Figure 3

A) In renal disease, very high levels of FGF23 are produced by bone cells, resulting in blood levels of FGF23 that can be up to 1,000 times greater than normal. The mechanism by which these very high levels are produced is not known. A “renal” factor possibly exists, which may or may not be produced by the kidney, and which contributes to the high levels produce in renal disease. B) In a rodent model, there is a single report that at the very high levels seen in renal failure, FGF23 has been shown to act directly on cardiac myocytes by binding to FGFR4 in a Klotho-independent manner via the phospholipase C/calcineurin pathway. C) FGF23 production by bone cells probably occurs under the stimulation of hyperphosphatemia and the administration of 1,25-D that is common in patients with renal failure. However, this alone is not enough to account for the changes that are seen, as FGF23 begins to rise even before blood phosphorus levels rise. There is even a period during which blood phosphorus levels decrease below baseline as FGF23 rises, suggesting that high phosphorus alone is not necessary the primary stimulus. All of this suggests there is physiology involved in the regulation of FGF23 that is unique to renal disease, termed here as a “renal factor.” D) It appears that virtually all the FGF23 seen in the circulation in renal failure is intact FGF23, suggesting that there is little if any processing of intact FGF23 to the C- or N-terminal products. Processing may be inhibited by hyperphosphatemia or an as yet unidentified renal factor pathway.

Possible Homo sapiens genes, matched automatically to the figure's text: FGF23, FURIN, GALNT3, FGFR4
